oleanolic aldehyde (cpd31640) in ModelSEED biochemistry

formula C30H48O2, charge 0, mass 440.708; SMILES CC1(C)CC[C@]2(C=O)CC[C@]3(C)C(=CC[C@@H]4[C@@]5(C)CC[C@H](O)C(C)(C)[C@@H]5CC[C@]43C)[C@@H]2C1; InChIKey STHRNDDZYFUIDO-OSQDELBUSA-N

Synonyms: (3beta)-3-hydroxyolean-12-en-28-al; 3beta-hydroxyolean-12-en-28-al

MetaCyc CPD-14498; ChEBI 82827

Formed in:
- O2 + Reduced flavin + 3beta-erythrodiol <=> 2 H2O + H+ + Flavin + oleanolic aldehyde (rxn41882)
- O2 + 3beta-erythrodiol + reduced [NADPH--hemoprotein reductase] <=> 2 H2O + H+ + oleanolic aldehyde + oxidized [NADPH--hemoprotein reductase] (rxn51649)
Consumed in:
- O2 + Reduced flavin + oleanolic aldehyde <=> H2O + 2 H+ + Flavin + Caryophyllin (rxn47897)
- O2 + oleanolic aldehyde + reduced [NADPH--hemoprotein reductase] <=> H2O + 2 H+ + Caryophyllin + oxidized [NADPH--hemoprotein reductase] (rxn51650)